Pathway: N-acetylneuraminate degradation
Organism: Escherichia coli O9:H4 (strain HS)

Class: Amino-sugar metabolism

Sub-pathway: D-fructose 6-phosphate from N-acetylneuraminate
Step 1 of 5: N-acetylneuraminate lyase, gene nanA (EcHS_A3413), UniProt A8A535, EC 4.1.3.3
  aceneuramate = aldehydo-N-acetyl-D-mannosamine + pyruvate [RHEA:23296]
  Location: Cytoplasm
  Evidence for the pathway: by sequence model
Step 2 of 5: N-acetylmannosamine kinase, gene nanK (EcHS_A3410), UniProt A8A532, EC 2.7.1.60
  an N-acyl-D-mannosamine + ATP = an N-acyl-D-mannosamine 6-phosphate + ADP + H(+) [RHEA:23832]
  Function: Catalyzes the phosphorylation of N-acetylmannosamine (ManNAc) to ManNAc-6-P.
  Evidence for the pathway: by sequence model
Step 3 of 5: N-acetylmannosamine-6-phosphate 2-epimerase, gene nanE (EcHS_A3411), UniProt A8A533, EC 5.1.3.9
  an N-acyl-D-mannosamine 6-phosphate => an N-acyl-D-glucosamine 6-phosphate [RHEA:23932]
  aldehydo-N-acetyl-D-mannosamine 6-phosphate => N-acetyl-D-glucosamine 6-phosphate [RHEA:25257]
  Evidence for the pathway: by sequence model
Step 5 of 5: Glucosamine-6-phosphate deaminase, gene nagB (EcHS_A0722), UniProt A7ZXT7, EC 3.5.99.6
  alpha-D-glucosamine 6-phosphate + H2O = beta-D-fructose 6-phosphate + NH4(+) [RHEA:12172]
  Regulation: Allosterically activated by N-acetylglucosamine 6-phosphate (GlcNAc6P).
  Function: Catalyzes the reversible isomerization-deamination of glucosamine 6-phosphate (GlcN6P) to form fructose 6-phosphate (Fru6P) and ammonium ion.
  Evidence for the pathway: by sequence model
